Relations of Homo sapiens GAS5-AS1 in Comparative Toxicogenomics Database, through Pathway Commons

GAS5-AS1 is affected by cisplatin [PMID 27392435].